TBCB (Homo sapiens): relations recorded in PhosphoSitePlus

TBCB has its phosphorylation controlled by PAK1 [PMID 15831477, 18048340].